Modulation of BMP and Nodal signaling during gastrulation enabled by smad4a Drer
GO-CAM causal activity model. Organism: Danio rerio.
Gene products: smad4a

Activities:
1. activity of smad4a [mutant phenotype: PMID 34737283]
   is causally upstream of or within regulation of nodal signaling pathway [mutant phenotype: PMID 34737283]
2. activity of smad4a [mutant phenotype: PMID 34737283]
   is causally upstream of or within regulation of BMP signaling pathway [mutant phenotype: PMID 34737283]